Genetic engineering of microorganisms for biodiesel production
Genetic engineering of microorganisms for biodiesel production. Hui Lin, et al. Bioengineered. 2013 Sep 1;4(5):292-304. PMC3813529, F5

Figure 5. Graphic illustration of a lignocellulose conversion to biodiesel in a single microbe by consolidated bioprocess (CBP). The enzymatic hydrolysis of the cellulose and hemicellulose fractions to fermentable hexoses and pentoses requires the production of both cellulases and hemicellulases (dashed lines). The subsequent conversion of the hexoses and pentoses to biodiesel initiated by the modifying fatty acids pathways, introducing ethanol producing pathway and overexpressing acyltransferase. FFA, fatty acid synthesis; WS/DGAT, acyltransferase for fatty acid esters synthesis; EtOH, ethanol producing pathway.
